Oosp2 (MGI:MGI:2684945)
Organism: Mus musculus
Type: Gene Ontology causal activity model

Annotated activities:
- Oosp2 acts causally upstream of or within in utero embryonic development (happens during compacted morula) [genetic interaction: PMID 32231122]
- Oosp2 acts causally upstream of or within blastocyst development [genetic interaction: PMID 32231122]
- Oosp2 has no recorded molecular function [no data found: GO_REF:0000015]
Other statements:
- Oosp2 has no recorded location [no data found: GO_REF:0000015]